Brief mechanisms of Ub-dependent and Ub-independent mitophagy
Emerging views of mitophagy in immunity and autoimmune diseases. Ye Xu, et al. Autophagy. 2020;16(1):3-17. PMC6984455, F1

Brief mechanisms of Ub-dependent and Ub-independent mitophagy. (a) Initiation and mitochondrial labeling: Upon mitochondrial depolarization, PINK1 accumulates on the OMM of mitochondria and recruits the E3 ligase PRKN for ubiquitination of OMM proteins which are then recognized by mitophagy receptors. While mitophagy receptors including FUNDC1, BNIP3/BNIP3L, BCL2L13 and FKBP8 are directly increased to tag selected mitochondria in response to mitochondrial depolarization, hypoxia or during reticulocyte development in a Ub-independent pathway. (b) Nucleation and extension: Early ATG proteins such as ULK1 and other core machinery are recruited for nucleation, extension of phagophore membrane and LC3 conjugation. (c) Closure: Mitophagy receptors bind to LC3 bound on the phagophores for further expansion and closure to form mitophagosomes. 4) Maturation: mitophagosomes fuse with lysosomes for mitochondrial degradation.

Possible Homo sapiens genes, matched automatically to the figure's text: PRKN, BNIP3, BNIP3L, BCL2L13, FKBP8, ATG16L1
